Target: P2RY2
Organism: Homo sapiens
Identifier: P41231
Protein name: P2Y purinoceptor 2

Regulation collected from pathway and interaction resources:
KDR (Vascular endothelial growth factor receptor 2) acts on P2RY2 [HPRD, PhosphoPoint; PMID 15175347]
SRC (Proto-oncogene tyrosine-protein kinase Src) acts on P2RY2 [HPRD, PhosphoPoint; PMID 14670955]
5957 acts on P2RY2 [Guide2Pharma; PMID 11754592, 12213051, 8564228]
6133 acts on P2RY2 [Guide2Pharma; PMID 11754592, 8564228]
Small molecules without a cited paper, each acts on P2RY2: 444795, 449171 [CancerDrugsDB]
Binding partners, no direction known: CD47 [HPRD, SPIKE; PMID 11331301, 16189514]; ITGB5 [HPRD, SPIKE; PMID 11331301, 16189514]; NHERF1 [DOMINO, SPIKE; PMID 9671706]

Intercellular roles and location: cell surface, extracellular, intracellular, ion channel, plasma membrane, plasma membrane transmembrane, receptor, transmembrane, transporter